Curated chemical-gene interactions, Comparative Toxicogenomics Database
Organism: Homo sapiens

Effects on cell and tissue processes:
- [[Vehicle Emissions results in increased abundance of Air Pollutants] which affects fatty acid metabolic process] which results in decreased abundance of the compound, in Plasma (PMID 38136241)

Compound: Isobutyrates (MeSH D058610)
